Regulated operon: ypzA
Organism: Bacillus subtilis 168
Source: DBTBS 4.1

Genes
Genes Synonyms Direction Genome position Function COG ID
ypzA
+ 2308495..2308764

 

Operon evidence: upstream and downstream genes are on the opposite strand
Reference:

Promoters

Binding factor Regulation Location Absolute position Binding seq.(cis-element) Experimental evidence
SigG Promoter -38:+16 2308444..2308497 GGTACATAAATTTCAAAAAAACTCTGCAAAATAATGGCGGAGGTGTTTTTTGTG Wang S, et al. (2006): AR, Race-PCR

Terminator

Terminator sequence Absolute position Position from stop codon Free energy [kcal/mol] Downstream of
TCAAAGAATAAAAACCGCAGCTTCTGCGGTTTTTATTTTTAGTG
              >>>>>>   <<<<<<
2308768..2308782
4..18
-10.0
ypzA
